Text mining of the figure suggests these Homo sapiens genes: MRGPRX2, SRC, LYN, ORAI1, ORAI2

Caption: An illustration of the theoretical modes of action of the MRGPRX2 signaling pathway inhibitors. The inhibition symbol represents generalized inhibition including reduction in phosphorylation, reduction in expression, or direct inhibition
Paper: Beyond Allergies—Updates on The Role of Mas-Related G-Protein-Coupled Receptor X2 in Chronic Urticaria and Atopic Dermatitis. Liron Lerner, et al. Cells. 2024 Feb;13(3). PMC10854933, F2
Pathway figure: An illustration of the theoretical modes of action of the MRGPRX2 signaling pathway inhibitors
